triethyl phosphate
Gallus gallus, Comparative Toxicogenomics Database, MeSH C009549

Triethyl phosphate results in increased expression of mRNA:
- CYP3A7, GJB1, MT4, TXN, UGT1A9 (PMID 24273086)
- LBFABP (PMID 24998971)

Triethyl phosphate results in decreased expression of mRNA:
- TTR (PMID 24998971)
